HYXN (cpd00226) in ModelSEED biochemistry

formula C5H4N4O, charge 0, mass 136.0; SMILES O=c1[nH]cnc2[nH]cnc12; InChIKey FDGQSTZJBFJUBT-UHFFFAOYSA-N

Synonyms: 1,7-dihydro-6H-purin-6-one; 6(1H)-purinone; 6-oxopurine; 9H-purin-6(1H)-one; HYPOXANTHINE; Hypoxanthine; Purine-6-ol; hypoxanthine

KEGG C00262; MetaCyc HYPOXANTHINE; ChEBI 17368; BiGG hxan

Formed in:
- H2O + IMP <=> ribose-5-phosphate + HYXN (rxn00833, EC 3.2.2.12)
- PPi + IMP <=> PRPP + HYXN (rxn00836, EC 2.4.2.8)
- H2O + H+ + Adenine => NH3 + HYXN (rxn00926, EC 3.5.4.2)
- H2O + Inosine <=> D-Ribose + HYXN (rxn01299, EC 3.2.2.1, 3.2.2.2)
- Phosphate + Inosine <=> HYXN + Ribose 1-phosphate (rxn01358, EC 2.4.2.1, 2.4.2.15)
- Phosphate + Deoxyinosine <=> HYXN + deoxyribose-1-phosphate (rxn01985, EC 2.4.2.1, 2.4.2.4)
- H+ [outside] + HYXN [outside] <=> H+ [inside] + HYXN [inside] (rxn05201)
- HYXN [inside] <=> HYXN [outside] (rxn08737)
- Phosphate + Deoxyinosine => HYXN + Ribose 1-phosphate (rxn11225)
- H2O + Futalosine <=> HYXN + Dehypoxanthine futalosine (rxn14263, EC 3.2.2.26)
- H2O + IMP <=> HYXN + alpha-D-Ribose 5-phosphate (rxn15147, EC 3.2.2.12)
- H2O + Inosine => HYXN + beta-D-Ribofuranose (rxn15248, EC 3.2.2.1, 3.2.2.2)
- Phosphate + 5'-S-Methyl-5'-thioinosine <=> HYXN + methylthioribose-1-phosphate (rxn16511, EC 2.4.2.44)
- H2O + DNA-With-Hypoxanthines <=> HYXN + AP-Site-Created (rxn18015, EC 3.2.2.15)
- Phosphate + Deoxyinosine <=> HYXN + DEOXY-RIBOSE-1P (rxn19457, EC 2.4.2.1)
- H2O + Inosine => HYXN + RIBOSE (rxn19932, EC 3.2.2.2)
- 3 H+ + 6,8-dihydroxypurine => H2O + HYXN (rxn25124)
- H2O + Purine => 2 H+ + HYXN (rxn25128)
- H2O + Inosine => HYXN + Ribose (rxn30713)
- H2O + Purine + Acceptor <=> HYXN + Donor-H2 (rxn42719)
- H2O + DNA-With-Hypoxanthines <=> HYXN + DNA-containing-a-Apyrimidinic-Sites (rxn45063, EC 3.2.2.15)
- Phosphate + 5'-deoxyinosine <=> HYXN + 5-Deoxyribose-1-phosphate (rxn51719)
- H2O + dIMP => HYXN + deoxyribose-5-phosphate (rxn54356)
- H2O + Deoxyinosine <=> HYXN + Thyminose (rxn57007)
- Guanine + Inosine <=> HYXN + Guanosine (rxn57065)
- NADH + 2 H+ + 6,8-dihydroxypurine => H2O + NAD + HYXN (rxn58390)
- Thymine + Deoxyinosine <=> Thymidine + HYXN (rxn58456)
- Adenine + Inosine <=> Adenosine + HYXN (rxn59863)
Consumed in:
- H2O + NAD + HYXN <=> NADH + H+ + XAN (rxn01297, EC 1.17.1.4)
- H2O + O2 + HYXN => H2O2 + XAN (rxn01298, EC 1.17.3.2)
- HYXN + Ribose 1-phosphate => Phosphate + L-Inositol (rxn11111)
- HYXN + PC00033 <=> CPLX-123 (rxn28630)
- H2O + HYXN => 2 H+ + XAN (rxn28797)
- NAD + HYXN => NADH + XAN (rxn30919)
- H2O + HYXN + Acceptor <=> XAN + Donor-H2 (rxn57208)
- HYXN + Deoxyguanosine <=> Guanine + Deoxyinosine (rxn58827)